Organism: Bifidobacteriaceae
Source: RegPrecise 3
Regulator type: Transcription factor
Regulation mode: repressor
Genomes: Bifidobacterium longum NCC2705 (2 genes); Bifidobacterium adolescentis ATCC 15703 (4 genes); Bifidobacterium longum subsp. infantis ATCC 15697 (7 genes); Bifidobacterium bifidum NCIMB 41171 (5 genes); Bifidobacterium dentium Bd1 (10 genes); Bifidobacterium animalis subsp. lactis AD011 (4 genes); Bifidobacterium breve DSM 20213 (6 genes); Bifidobacterium angulatum DSM 20098 (4 genes); Gardnerella vaginalis 409-05 (6 genes); Bifidobacterium gallicum DSM 20093 (3 genes)
Most common sites: AAATGATAATAATTCTCAATA, TATTGAGAACGATTGTCAGCA, TAACGATAATGAATATCATTT, AAATGAGAAGCGGTTTCAACT, TATTGAGAAGCGGTTTCAATA, TGTTGAGAATCATTCTCAGTT

Regulated gene orthologs, most conserved first:
- znuA (Zinc ABC transporter, periplasmic-binding protein ZnuA): 9 of 10 genomes (BL1126, BAD_0282, Blon_1963, BbifN4_010100006401, BDP_0392, BLA_0332, BIFBRE_00824, BIFANG_00140, BIFGAL_00753)
- znuC (Zinc ABC transporter, ATP-binding protein ZnuC): 8 of 10 genomes (BAD_0671, Blon_1757, BbifN4_010100003314, BDP_0897, BLA_1501, BIFBRE_01043, BIFANG_01134, BIFGAL_00364)
- znuB (Zinc ABC transporter, inner membrane permease protein ZnuB): 8 of 10 genomes (BAD_0670, Blon_1758, BbifN4_010100003309, BDP_0896, BLA_1502, BIFBRE_01042, BIFANG_01133, BIFGAL_00365)
- czcD (Cobalt-zinc-cadmium resistance protein CzcD): 7 of 10 genomes (BL1309, BAD_1116, Blon_0841, BbifN4_010100002259, BDP_1557, BIFBRE_01806, BIFANG_00989)
- rpmB2 (LSU ribosomal protein L28p): 3 of 10 genomes (Blon_1965, BbifN4_010100006411, BDP_1883)
- zur (Zinc uptake regulation protein ZUR): 2 of 10 genomes (Blon_1974, BIFBRE_00816)
- rpmG2 (LSU ribosomal protein L33p): 2 of 10 genomes (Blon_1966, BDP_1882)
- rpsN2 (SSU ribosomal protein S14p): 2 of 10 genomes (BDP_1881, BIFBRE_00822)
- zinT (Candidate zinc-binding lipoprotein ZinT): 2 of 10 genomes (BDP_1878, BLA_0171)
- rpmJ2 (LSU ribosomal protein L36p): 1 of 10 genomes (BDP_1879)
- znuA3 (Zinc ABC transporter, periplasmic-binding protein ZnuA): 1 of 10 genomes (HMPREF0424_1238)
- znuC3 (Zinc ABC transporter, ATP-binding protein ZnuC): 1 of 10 genomes (HMPREF0424_1237)
- znuB3 (Zinc ABC transporter, inner membrane permease protein ZnuB): 1 of 10 genomes (HMPREF0424_1236)

Regulog: Zur - Bifidobacteriaceae
Biological process: Zinc homeostasis
Effector: Zinc ion, (Zn2+)
Regulator family: FUR
